Pathway figure: Proposed biosynthetic pathways of the anticapsin moiety of bacilysin and the Choi moiety of aeruginoside
Paper: Biosynthetic pathway and structure of aeruginosides 126A and 126B, cyanobacterial peptides bearing a 2-carboxy-6-hydroxyoctahydroindole moiety. Keishi Ishida, et al. Chem Biol. ;14(5):565-576. PMC4020616, F5

Caption: Proposed biosynthetic pathways of the anticapsin moiety of bacilysin and the Choi moiety of aeruginoside. (A) Biosynthetic model for the formation of anticapsin starting from arogenate. B) Biosynthetic model for the formation of Choi starting from arogenate.
